Transferred to 7.2.2.10
EC 3.6.3.8
Class: Hydrolases > Acting on acid anhydrides > Acting on acid anhydrides to catalyse transmembrane movement of substances

Comment
* Transferred entry: Ca2+-transporting ATPase. Now EC 7.2.2.10, Ca2+-transporting ATPase

History
* EC 3.6.3.8 created 1984 as EC 3.6.1.38, transferred 2000 to EC 3.6.3.8, modified 2001, modified 2011, deleted 2018
